Candidate Homo sapiens genes, from OCR of the figure and alias matching: PTPN5, EIF2AK3, PRKN

Caption: Schematic model of regulation of STEP61 by parkin in PD. The E3 ligase parkin regulates STEP61 levels through the ubiquitin proteasome pathway. STEP61 normally opposes the development of synaptic strengthening by Tyr dephosphorylation of substrates that include ERK. Genetic mutations and PD toxins result in impaired parkin function that leads to the accumulation of STEP61 and a disruption of ERK and CREB-mediated synaptic plasticity events.
Paper: STEP61 is a substrate of the E3 ligase parkin and is upregulated in Parkinson’s disease. Pradeep K. Kurup, et al. Proc Natl Acad Sci U S A. 2015 Jan 27;112(4):1202-1207. PMC4313846, F7
Pathway figure: Schematic model of regulation of STEP61 by parkin in PD
